Krt6a: innate immunity interactions
Curated in InnateDB. Organism: Mus musculus.

Complex of 6 interactors (physical association; Src rna). coimmunoprecipitation, keratinocyte, PMID 22529101
Src interacts with Krt6a (physical association; Src rna). coimmunoprecipitation, keratinocyte, PMID 22529101